Nolinium bromide (USAN/INN)
KEGG drug D05199

Properties:
Formula: C15H11Cl2N2. Br
Exact mass: 367.9483
Mol weight: 370.07

Efficacy:
Antisecretory (gastric acid), Anti-ulcerative

Cross-references:
CAS: 40759-33-9
PubChem: 47206918
LigandBox: D05199
